Glycan: (Fuc)1 (GlcNAc)1 (LFuc)1
KEGG glycan G07884

Properties:
- Mass: 513.5
- Composition: (Fuc)1 (GlcNAc)1 (LFuc)1

Cross-references:
- CCSD
- GlyTouCan: G37983HK
- JCGGDB: JCGG-STR013545
